Type: protein
Organism: Homo sapiens

Targets:
[this protein] up-regulates the activity of GNA14 by binding. PMID 31160049
[this protein] up-regulates the activity of GNA15 by binding. PMID 37742189, PMID 35302493
[this protein] up-regulates the activity of GNAI1 by binding. PMID 31142646
[this protein] up-regulates the activity of GNAL by binding. PMID 31160049
[this protein] up-regulates the activity of GNAQ by binding. PMID 31142646, PMID 31160049
[this protein] up-regulates the activity of GNAS by binding. PMID 14500986, PMID 31160049, PMID 31142646, PMID 35302493, PMID 37742189

Regulator: ADRB2
Identifier: P07550
Protein name: Beta-2 adrenergic receptor